CNTROB (Homo sapiens): relations recorded in Comparative Toxicogenomics Database

CNTROB is affected by N(alpha)-methyl-L-tryptophan [PMID 31054353]; acrylamide [PMID 32763439]; aflatoxin B1 [PMID 27153756]; all-trans-retinoic acid [PMID 23724009]; aristolochic acid A [PMID 33212167]; benzo[a]pyrene [PMID 27901495]; bisphenol A [PMID 25181051, 29275510, 30816183, 32528016]; cadmium atom [PMID 35301059]; cobalt dichloride [PMID 19320972]; copper(II) sulfate [PMID 19549813]; cyclosporin A [PMID 27989131]; doxorubicin [PMID 29803840]; leflunomide [PMID 28988120]; paracetamol [PMID 22230336, 33387578]; sunitinib [PMID 31533062]; valproic acid [PMID 29154799].